Pathway: D-alanine biosynthesis
Organism: Corynebacterium glutamicum (strain R)

Class: Amino-acid biosynthesis

Sub-pathway: D-alanine from L-alanine
Step 1 of 1: Alanine racemase, gene alr (cgR_0706), UniProt A4QBT0, EC 5.1.1.1
  L-alanine = D-alanine [RHEA:20249]
  Cofactors: pyridoxal 5'-phosphate
  Function: Catalyzes the interconversion of L-alanine and D-alanine. May also act on other amino acids.
  Evidence for the pathway: by sequence model
